erucin
Homo sapiens, Comparative Toxicogenomics Database, MeSH C073539

Erucin results in increased expression of mRNA:
- ABCC2, NQO1, UGT1A1 (PMID 15896333)
- TXNRD1 (PMID 15740016)

Interactions in context:
- 2-(2-amino-3-methoxyphenyl)-4H-1-benzopyran-4-one inhibits the reaction [erucin results in increased expression of ABCC2 mRNA] (PMID 15896333)
- 2-(4-morpholinyl)-8-phenyl-4H-1-benzopyran-4-one inhibits the reaction [erucin results in increased expression of ABCC2 mRNA] (PMID 15896333)
- erucin results in increased phosphorylation of and results in increased activity of AKT1 protein (PMID 15896333)
- erucin results in increased phosphorylation of and results in increased activity of MAPK1 protein (PMID 15896333)
- erucin results in increased phosphorylation of and results in increased activity of MAPK3 protein (PMID 15896333)
- 2-(2-amino-3-methoxyphenyl)-4H-1-benzopyran-4-one inhibits the reaction [erucin results in increased expression of NQO1 mRNA] (PMID 15896333)
- 2-(4-morpholinyl)-8-phenyl-4H-1-benzopyran-4-one inhibits the reaction [erucin results in increased expression of NQO1 mRNA] (PMID 15896333)
- erucin results in increased expression of and results in increased activity of TXNRD1 protein (PMID 15740016)
- Selenium promotes the reaction [erucin results in increased expression of and results in increased activity of TXNRD1 protein] (PMID 15740016)
- 2-(2-amino-3-methoxyphenyl)-4H-1-benzopyran-4-one inhibits the reaction [erucin results in increased expression of UGT1A1 mRNA] (PMID 15896333)
- 2-(4-morpholinyl)-8-phenyl-4H-1-benzopyran-4-one inhibits the reaction [erucin results in increased expression of UGT1A1 mRNA] (PMID 15896333)

Effects on cell and tissue processes:
- erucin inhibits the reaction [Arsenic Trioxide results in decreased positive regulation of cell population proliferation], in Myeloid Progenitor Cells, Cell Line, Tumor (PMID 22922937)
- erucin inhibits the reaction [[TNF protein results in increased positive regulation of proteasomal protein catabolic process] which results in increased positive regulation of I-kappaB kinase/NF-kappaB signaling], in Myeloid Progenitor Cells, Cell Line, Tumor (PMID 22922937)
- erucin inhibits the reaction [TNF protein results in increased positive regulation of proteasomal protein catabolic process], in Myeloid Progenitor Cells, Cell Line, Tumor (PMID 22922937)
